EC 2.1.1.382: methoxylated aromatic compound--corrinoid protein Co-methyltransferase

Class: Transferases (EC 2.-.-.-) > Transferring one-carbon groups (EC 2.1.-.-) > Methyltransferases (EC 2.1.1.-)
Reaction catalysed:
- a methoxylated aromatic compound + Co(I)-[methoxylated-aromatic-compound-specific corrinoid protein] + H(+) = a phenol + methyl-Co(III)-[methoxylated-aromatic-compound-specific corrinoid protein]
Rhea reactions: a methoxylated aromatic compound + Co(I)-[methoxylated-aromatic-compound-specific corrinoid protein] + H(+) = a phenol + methyl-Co(III)-[methoxylated-aromatic-compound-specific corrinoid protein] (RHEA:72283); Co(I)-[methoxylated-aromatic-compound-specific corrinoid protein] + vanillate + H(+) = methyl-Co(III)-[methoxylated-aromatic-compound-specific corrinoid protein] + 3,4-dihydroxybenzoate (RHEA:72327); 3-hydroxy-4-methoxybenzoate + Co(I)-[methoxylated-aromatic-compound-specific corrinoid protein] + H(+) = methyl-Co(III)-[methoxylated-aromatic-compound-specific corrinoid protein] + 3,4-dihydroxybenzoate (RHEA:72331); syringate + Co(I)-[methoxylated-aromatic-compound-specific corrinoid protein] + H(+) = 3-O-methylgallate + methyl-Co(III)-[methoxylated-aromatic-compound-specific corrinoid protein] (RHEA:72335); guaiacol + Co(I)-[methoxylated-aromatic-compound-specific corrinoid protein] + H(+) = methyl-Co(III)-[methoxylated-aromatic-compound-specific corrinoid protein] + catechol (RHEA:72339); 3-methoxyphenol + Co(I)-[methoxylated-aromatic-compound-specific corrinoid protein] + H(+) = resorcinol + methyl-Co(III)-[methoxylated-aromatic-compound-specific corrinoid protein] (RHEA:72343); veratrole + Co(I)-[methoxylated-aromatic-compound-specific corrinoid protein] + H(+) = 3-methoxyphenol + methyl-Co(III)-[methoxylated-aromatic-compound-specific corrinoid protein] (RHEA:72347); 2-methoxybenzoate + Co(I)-[methoxylated-aromatic-compound-specific corrinoid protein] + H(+) = methyl-Co(III)-[methoxylated-aromatic-compound-specific corrinoid protein] + salicylate (RHEA:72619)
Comments:
- This entry stands for a family of enzymes that have been characterized from acetogenic bacteria and archaeal species.
- Different members of this family have different substrate specificity.
- In the methanogenic archaeon Methermicoccus shengliensis the enzyme participates in methanogenesis from methoxylated aromatic compounds, while in acetogenic bacteria and in non-methanogenic archaea it participates in methoxydotrophic growth.
- Most of the enzymes have a wide specificity and were shown to act on a large number of methoxylated aromatic compounds, carrying a methoxy group at positions 2, 3 or 4 of the aromatic ring.
- Methylation of the corrinoid protein requires the central cobalt to be in the Co(I) state; during methylation the cobalt is oxidized to the Co(III) state.
